# Hg2+
Type: inorganic

Targets:
- AQP0 [MIP] (inhibitor, non-selective; human)
- AQP1 [AQP1] (inhibitor, non-selective; human)
- AQP10 [AQP10] (inhibitor, non-selective; human)
- AQP2 [AQP2] (inhibitor, non-selective; human)
- AQP3 [AQP3] (inhibitor, non-selective; human)
- AQP5 [AQP5] (inhibitor, non-selective; human)
- AQP6 [AQP6] (activator, non-selective; human)
- AQP7 [AQP7] (inhibitor, non-selective; human)
- AQP8 [AQP8] (inhibitor, non-selective; human)
- AQP9 [AQP9] (inhibitor, non-selective; human)